Operon: polB
Organism: Escherichia coli K-12 MG1655
Source: RegulonDB 14.5
Location: 63429-65780, reverse strand
Promoter sequences: the transcription start is the capital letter

Genes in order:
1. polB (b0060): DNA polymerase II

Transcription units:
- polB, from promoter polBp (sigma70), start -23 from polB, sequence gggcagtaatgactgtataaaaccacagccaatcaaacgaaaccaggctatactcaagccTggttttttgatggattttca; repressed by LexA. Unrated evidence, PMID 24272778.
